GND1 (SGD:S000001226)
Organism: Saccharomyces cerevisiae S288C
Type: Gene Ontology causal activity model

Annotated activities:
- GND1 acts in cellular response to oxidative stress [mutant phenotype: PMID 9480895]
- GND1 acts in pentose-phosphate shunt, oxidative branch [mutant phenotype: PMID 1328471]
- GND1 has phosphogluconate dehydrogenase (decarboxylating) activity [mutant phenotype: PMID 1328471]
Other statements:
- GND1 (located in cytoplasm) [high throughput direct assay: PMID 11914276]
- GND1 (located in mitochondrion) [high throughput direct assay: PMID 24769239]